Pdpn: innate immunity interactions
Curated in InnateDB. Organism: Mus musculus.

- Sox2 interacts with Pdpn (physical association; Pdpn dna). chromatin immunoprecipitation assay, squamous epithelial cell, squamous cell carcinoma cell, PMID 24909994